Pathway: L-ascorbate biosynthesis via GDP-alpha-D-mannose pathway
Organism: Oryza sativa subsp. indica (Rice)

Class: Cofactor biosynthesis

Sub-pathway: L-ascorbate from GDP-alpha-D-mannose
Step 1 of 5: GDP-mannose 3,5-epimerase 1, gene OsI_032456, UniProt A2Z7B3, EC 5.1.3.18
  GDP-alpha-D-mannose = GDP-beta-L-gulose [RHEA:63800]
  GDP-beta-L-gulose = GDP-beta-L-galactose [RHEA:63804]
  Cofactors: NAD(+)
  Evidence for the pathway: experimental (PMID:9620799)
